Damage to the Wnt signaling pathway regulates the progression of osteoarthritis
Platelet-rich plasma in cartilage repair: biological mechanisms and clinical perspectives. Mingzhu Li, et al. Front Sports Act Living. 2026 Apr 29;8(NA). PMC13167981, F2

Damage to the Wnt signaling pathway regulates the progression of osteoarthritis. The classical and non-classical Wnt signaling pathways play a role in maintaining the stability of bone joints and influence bone formation

Automatic matches of the figure's words to Homo sapiens gene names (unchecked): LRP6, LRP5, GSK3B, RAC1, RHOA, APC, CTNNB1, XM
